Category: EGF
Organism: Homo sapiens
Source: CellChatDB, pathway

Members (8):
AREG, BTC, EGF, EGFR, ERBB4, EREG, HBEGF, TGFA